Organisms with evidence: Solanum habrochaites, Solanum lycopersicum
Source: PlantCyc 17.0

Steps (part 2 of 2):
7. S-adenosyl-L-methionine + 3-O-methylquercetin => 3,3'-dimethylquercetin + S-adenosyl-L-homocysteine (EC 2.1.1)
   enzyme: 3-methylquercetin 3'-O-methyltransferase [Solanum habrochaites], encoded by MOMT1; evidence: PMID 21343428. Note: Utilizing a bioinformatics approach by screening a trichome EST library from secreting and storage glands of Solanum habrochaites a flavonol 3'/5'-methyltransferase (MOMT1) was identified and biochemically characterized. The cDNA encoding the flavonol 3'/5'-methyltransferase was expressed in Escherichia coli, purified to near homogeneity and its catalytic data obtained in assays with a collection of non-methylated and partially methylated flavonols. MOMT1 was able to methylate the 3'-position of myricetin to form laricitrin and further methylate the 5'-position of laricitrin yielding syringetin. In addition MOMT1 from Solanum habrochaites catalyzed the 3'-position of quercetin forming isorhamnetin, 3-O-methylquercetin to generate 3,3'-dimethylquercetin and rhamnetin yielding 7,3'-dimethylquercetin. However, MOMT1 did not methylate kaempferol or derivatives thereof confirming the classification as 3'/5'-methyltransferase. The flavonol 3'/5'-methyltransferase was active without Mg2+ or Mn2+. MOMT1 was only found in trichomes of Solanum habrochaites and was 3 to 12 fold higher expressed in secreting glands (type 1/4 glands) than in storage glands (type 6 glands).
   follows step 1
8. S-adenosyl-L-methionine + quercetin => H+ + isorhamnetin + S-adenosyl-L-homocysteine (EC 2.1.1.42)
   enzyme: quercetin 3'-O-methyltransferase [Mesembryanthemum crystallinum], encoded by G-27147; activated by Co2+, Mg2+, Zn2+, Ca2+; inhibited by Cu2+; evidence: PMID 12941960, 18342334. Note: The cDNA encoding for a cation (Mg2+) dependent phenylpropanoid and flavonoid O-methyltransferase (PFOMT) was identified by screening a cDNA library generated from irradiated leaves of Mesembryanthemum crystallinum using the caffeoyl-CoA OMT (CCoAOMT) from Stellaria longipes as probe. The gene was recombinant expressed in E. coli, partially purified and catalytic properties of the enzyme determined. Both partially purified native PFOMT and partially purified heterologous PFOMT were functional characterized and confirmed the promiscuous nature of the enzyme(s) with regard to substrate specificity which distinguishes PFOMT from the other members of the more substrate specific class I OMT's. It could be demonstrated that the recombinant PFOMT catalyzed single as well as dual O-methylation(s) with alternating regio-specificity in dependence on the substrates. However, PFOMT catalyzed O-methylation was restricted to the meta-position of aromatic vicinal dihydroxy groups. PFOMT catalyzed the single O-methylation of the flavonoid quercetin to yield isorhamnetin as well as the phenylpropanoids trans-caffeate, 1-O-caffeoyl-β-D-glucose and caffeoyl-CoA to form ferulate, 1-O-feruloyl-β-D-glucose and feruloyl-CoA, respectively. Especially the O-methylation of 1-O-caffeoyl-β-D-glucose is very unique and had not yet been reported. Furthermore, PFOMT catalyzed dual sequential O-methylations of the flavonoids quercetagetin, myricetin and gossypetin generating quercetagetin 3',6-dimethyl ether, syringetin and gossypetin 3',8-dimethyl ether via corresponding monomethylated intermediates which is also a unique feature of the PFOMT compared to other class I OMT's. The PFOMT has been suggested to form a subclade within the class I OMT's based on its broad substrate acceptance and phylogenetic analysis. Using site-directed mutagenesis, in silico docking experiments and crystalized PFOMT the reason behind the broad substrate range catalyzed by the dimeric PFOMT was found to lay in the structure of the N-terminus and a variable loop near the C-terminus. Only small changes in these two regions transformed the broad substrate specificity of the PFOMT into the narrow substrate specificity of a CCoAOMT.
   enzyme: quercetin 3'-O-methyltransferase [Oryza sativa], encoded by ROMT-9 (Os08g0157500); evidence: PMID 8651913, 16412485, 26082402, 17943312. Note: The ROMT-9 gene of rice was the second rice O-methyltransferase (OMT)-encoding gene to be characterized, after the NOMT gene, which encodes EC 2.1.1.232, naringenin 7-O-methyltransferase and participates in sakuranetin biosynthesis. The ROMT-9 gene was one of 19 genes containing a class 2 OMT domain found in the rice genome. It has the same binding site as EC 2.1.1.68, caffeate O-methyltransferase from Medicago sativa except for one amino-acid difference, an L-valine instead of an L-isoleucine. The gene was expressed in root, stem and leaf tissue. The gene was amplified from cDNA with a His6 tag and expressed in Escherichia coli, and the recombinant protein was purified to near homogeneity. Incubation of the purified protein with several substrates showed that it methylated 3'-hydroxylated flavonoids, including the flavanols (-)-catechin, myricetin and (+)-taxifolin, the flavanone (2S)-eriodictyol, and the flavones quercetin and luteolin, but not on flavonoids that lacked a 3'-OH group. Analysis of the products confirmed that they were methylated on the 3'-OH group. Kinetic analysis determined that the enzyme prefers flavonol or flavone to flavanone substrates. The enzyme was also unable to act on tamarixetin, (a quercetin derivative with a 4' methoxy group), but could act on rhamnetin (a quercetin derivative with a 7-methoxy group). In that study it was reported that the enzyme could transfer only one methyl group to myricetin (which also contains a 5'-OH group) and could not produce further methylation in other positions ad thus the enzyme was defined as a flavonoid 3'-O-methyltransferase. A subsequent study determined that ROMT-9 participates in tricin biosynthesis in rice. A rice T-DNA insertion mutant for ROMT-9 showed 46% reduction in tricin accumulation compared with the wild-type, while luteolin and selgin were increased by 6 and 9.5 times, respectively. Interestingly, incubation of the purified methyltransferase with selgin resulted in its conversion to tricin, suggesting that ROMT-9 also has 5'-hydroxylase activity, contradictory to the previous report. However, it is possible that other methyltransferases are responsible for the 5'-hydroxylation reaction, as both ROMT-15 and -ROMT-17were reported to hydroxylate myricetin and tricetin on both the 3' and the 5' hydroxyl groups. EC 2.1.1.267, flavonoid 3′,5′-methyltransferase
   enzyme: quercetin 3'-O-methyltransferase [Oryza sativa], encoded by ROMT-15; evidence: PMID 16412485, 17943312. Note: The ROMT-15 gene was one of 19 genes an O-methyltransferase (OMT) domain found in the rice genome. It was one of only two class I OMTs, which resemble EC 2.1.1.104, caffeoyl-CoA O-methyltransferase. Real-time PCR showed that the gene was expressed in stem and roots more than in other tissues. The gene was later cloned with as a glutathione S-transferase (GST) tag and expressed in Escherichia coli, and the recombinant protein was purified. Assays with potential substrates showed that the enzyme was active with both trans-caffeoyl-CoA and flavonoids. had the highest activity with 7,8-dihydroxyflavone, followed by myricetin, trans-caffeoyl-CoA, luteolin, tricetin, and 5-hydroxyferulate. The enzyme could not utilize the flavanones (2S)-naringenin, (+)-taxifolin and (2S)-eriodictyol, the flavone apigenin, and the flavonol kaempferol, suggesting that 2,3-double bond and hydroxyl groups at positions 3' and 4' are both required for catalytic activity. When acting on most flavonoids, the enzyme catalyzed a 3'-hydroxylation. However, after acting on tricetin and on myricetin, forming selgin and laricitrin, respectively, the enzyme catalyzed the 5'-hydroxylation of the prduct, forming tricin and syringetin, respectively. This activity is known as EC 2.1.1.175, tricin synthase. Unlike the wheat enzyme EC 2.1.1.169, tricetin 3′,4′,5′-O-trimethyltransferase, the enzyme did not catalyze a third hydroxylation reaction on tricin. The activity of the enzyme is metal-dependent, and Mg2+ is the best cation for catalytic activity, followed by Co2+ and Mn2+.
   enzyme: quercetin 3'-O-methyltransferase [Chrysosplenium americanum], encoded by OMT2; evidence: PMID 9514654. Note: The cDNA encoding a 3'-O-methyltransferase (OMT1) which was able to methylate both flavonoids and phenylpropanoids has been identified through screening a cDNA library generated from shoot tips of Chrysosplenium americanum. The cDNA was heterologously expressed in Escherichia coli and partially purified. Biochemical analysis of the 3'-O-methyltransferase showed the capability of OMT2 to methylate phenylpropanoids such as 5-hydroxyferulate (100% relative activity) and trans-caffeate (41.5%) to yield sinapate and ferulate, respectively. In addition, the flavonol quercetin (26.1%) was O-methylated to isorhamnetin. Finally, providing the flavone luteolin (30.8%) as substrate resulted in the formation of chrysoeriol. OMT2 was very similar to another methyltransferase (OMT1) isolated from Chrysosplenium americanum. The two 3'-O-methyltransferases differed in only 3 amino acid residues. However, the catalytic properties of the two OMT's were rather different with OMT1 being twice as efficient with flavonols as OMT2 which indicates a possible interaction of one or more of those amino acids with the catalytic domain hence modifying the overall reaction rate. Although OMT2 catalyzed phenylpropanoids to a higher degree than OMT1 the Km and turnover values indicate a preference for flavonoids over phenylpropanoids.
   enzyme: quercetin O-methyltransferase [Arabidopsis thaliana], encoded by AT4G26220; evidence: PMID 23416302, 23644174. Note: The CCoAOMT7 (AT4G26220) gene of Arabidopsis thaliana col belongs to a group of Mg2+-dependent low molecular weight (23–27 kDa) methyltransferases with a preference for caffeoyl coenzyme A esters known as CCoAOMTs. The gene was cloned and functionally expressed in Escherichia coli, and the recombinant protein was purified to homogeneity. The purified protein was able to methylate trans-caffeoyl-CoA as expected, but was much more active with luteolin (3-fold) and quercetin (2-fold). The enzyme was also active with the flavanone (2S)-eriodictyol (at half the activity with trans-caffeoyl-CoA). Rather unusally, the enzyme could methylate this substrate at either the 3' or 4' positions,forming homoeriodictyol and (2S)-hesperetin, respectively. The was used as part of an engineered pathway for the production of scopoletin. The recombinant E. coli strain was able to produce 6.6 mg/L scopoletin in 60 h when 1 mM trans-caffeate was fed, indicating that the enzyme is functional in vivo and can utilize the Escherichia coli endogenous S-adenosyl-L-methionine as the methyl donor.
   enzyme: quercetin 3'-O-methyltransferase [Arabidopsis thaliana], encoded by AT4G26220; evidence: PMID 23416302, 23644174. Note: The CCoAOMT7 (AT4G26220) gene of Arabidopsis thaliana col belongs to a group of Mg2+-dependent low molecular weight (23–27 kDa) methyltransferases with a preference for caffeoyl coenzyme A esters known as CCoAOMTs. The gene was cloned and functionally expressed in Escherichia coli, and the recombinant protein was purified to homogeneity. The purified protein was able to methylate trans-caffeoyl-CoA as expected, but was much more active with luteolin (3-fold) and quercetin (2-fold). The enzyme was also active with the flavanone (2S)-eriodictyol (at half the activity with trans-caffeoyl-CoA). Rather unusally, the enzyme could methylate this substrate at either the 3' or 4' positions,forming homoeriodictyol and (2S)-hesperetin, respectively. The was used as part of an engineered pathway for the production of scopoletin. The recombinant E. coli strain was able to produce 6.6 mg/L scopoletin in 60 h when 1 mM trans-caffeate was fed, indicating that the enzyme is functional in vivo and can utilize the Escherichia coli endogenous S-adenosyl-L-methionine as the methyl donor.
   enzyme: quercetin 3'-O-methyltransferase [Solanum habrochaites], encoded by MOMT1; evidence: PMID 21343428. Note: Utilizing a bioinformatics approach by screening a trichome EST library from secreting and storage glands of Solanum habrochaites a flavonol 3'/5'-methyltransferase (MOMT1) was identified and biochemically characterized. The cDNA encoding the flavonol 3'/5'-methyltransferase was expressed in Escherichia coli, purified to near homogeneity and its catalytic data obtained in assays with a collection of non-methylated and partially methylated flavonols. MOMT1 was able to methylate the 3'-position of myricetin to form laricitrin and further methylate the 5'-position of laricitrin yielding syringetin. In addition MOMT1 from Solanum habrochaites catalyzed the 3'-position of quercetin forming isorhamnetin, 3-O-methylquercetin to generate 3,3'-dimethylquercetin and rhamnetin yielding 7,3'-dimethylquercetin. However, MOMT1 did not methylate kaempferol or derivatives thereof confirming the classification as 3'/5'-methyltransferase. The flavonol 3'/5'-methyltransferase was active without Mg2+ or Mn2+. MOMT1 was only found in trichomes of Solanum habrochaites and was 3 to 12 fold higher expressed in secreting glands (type 1/4 glands) than in storage glands (type 6 glands).
   enzyme: flavonol 3'-O-methyltransferase [Arabidopsis thaliana], encoded by OMT1 (AT5G54160); inhibited by p-chloromercuribenzoate, Ni2+; evidence: PMID 10700397, 12777055. Note: This enzyme has been shown to act as a 3'-O-methyltransferase on a variety of substrates, based both on in vitro assays and mutant phenotypes. The substrates characterized to date are quercetin [PMID 10700397, 12777055], myricetin, and caffeic acid, 5-OH-ferulic acid, 5-OH-coniferaldehyde, and 5-OH-coniferyl alcohol. Another papers identifies the enzyme as a flavonol 3'-methyltransferase.
   enzyme: quercetin 3'-O-methyltransferase [Chrysosplenium americanum], encoded by OMT1; evidence: PMID 9514654. Note: The cDNA encoding a 3'-O-methyltransferase (OMT1) which was able to methylate both flavonoids and phenylpropanoids has been identified through screening a cDNA library generated from shoot tips of Chrysosplenium americanum. The cDNA was heterologously expressed in Escherichia coli and partially purified. Biochemical analysis of the 3'-O-methyltransferase showed the capability of OMT1 to methylate phenylpropanoids such as 5-hydroxyferulate (100% relative activity) and trans-caffeate (51.9%) to yield sinapate and ferulate, respectively. In addition, the flavonol quercetin (68.7%) was O-methylated to isorhamnetin. Finally, providing the flavone luteolin (90.8%) as substrate resulted in the formation of chrysoeriol. OMT1 was very similar to another methyltransferase (OMT2) isolated from Chrysosplenium americanum. The two 3'-O-methyltransferases differed in only 3 amino acid residues. However, the catalytic properties of the two OMT's were rather different with OMT1 being twice as efficient with flavonols as OMT2 which indicates a possible interaction of one or more of those amino acids with the catalytic domain hence modifying the overall reaction rate.
   enzyme: quercetin 3'-O-methyltransferase [Glycine max], encoded by SOMT-9; evidence: PMID 16777424. Note: The cDNA encoding a flavonol 3;-O-methyltransferase (SOMT-9) was identified screening the TIGR soybean gene index and recombinantly expressed in Escherichia coli. The purified heterologous enzyme position-specifically methylated the 3'-position (B-ring) of quercetin forming isorhamnetin and also accepted luteolin with 98% relative activity yielding chrysoeriol. The O-methyltransferase (OMT) belongs to a new group of OMT's which is between class I and II regarding their molecular weight and prefers and turns over flavonoids more efficiently. The comparison with other OMT's shows that SOMT-9 maintains conserved divalent ion and co-substrate binding sites but has divergent substrate binding sites.
9. S-adenosyl-L-methionine + isorhamnetin => 3,3'-dimethylquercetin + S-adenosyl-L-homocysteine (EC 2.1.1)
   enzyme: isorhamnetin 3-O-methyltransferase [Solanum habrochaites], encoded by MOMT3; evidence: PMID 22711283. Note: The genome sequence of Solanum lycopersicum was used to identify a homolog of MOMT1 previously identified and characterized from Solanum habrochaites. The homolog of Solanum lycopersicum, designed as MOMT3 was located on chromosome 6 and had a sequence identity with MOMT1 from Solanum habrochaites of 87%. The sequence of MOMT3 from Solanum lycopersicum in turn was used to identify a homolog in Solanum habrochaites which was designated as MOMT3 and had a sequence similarity of 95% to MOMT3 of Solanum lycopersicum. The cDNA encoding the methyltransferase MOMT3 was expressed in Escherichia coli and shown to methylate myricetin and derivatives thereof with high position-specificity at position 3. Consequently, the first committed step in the polymethylated myricetin biosynthesis (tomato), i.e. the formation of 3-O-methylmyricetin was carried out by MOMT3. With comparable high efficiency 3,3'-dimethylmyricetin was catalyzed from their immediate precursor laricitrin. With low efficiency 3,3',5'-trimethylmyricetin was formed utilizing syringetin. Quercetin and derivatives could also be used and methylated in the 3-position of the A-ring. MOMT3 methylated quercetin with the highest efficiency yielding 3-O-methylquercetin and used the substrate rhamnetin with comparable high efficiency to form 3,7-dimethylquercetin. With only half the turnover efficiency isorhamnetin was methylated to yield3,3'-dimethylquercetin. Kaempferol was a comparatively poor substrate for MOMT3 of Solanum habrochaites to form 3-O-methylkaempferol with only 53% relative activity in comparison to the other non-methylated flavonols myricetin and quercetin. Even with a lower methylation capability kaempferide was used yielding 3,4'-dimethylkaempferol. According to this methylation pattern MOMT3 was classified as 3-methyltransferase. The flavonol 3-methyltransferase was active without Mg2+ or Mn2+. MOMT3 was only found in trichomes of Solanum habrochaites and showed a 4.5 fold higher expression level in secreting glands (type 1/4 glands) than in storage glands (type 6 glands).
   enzyme: isorhamnetin 3-O-methyltransferase [Solanum lycopersicum], encoded by MOMT3; evidence: PMID 22711283. Note: The genome sequence of Solanum lycopersicum was used to identify a homolog of MOMT1 previously identified and characterized from Solanum habrochaites. The homolog of Solanum lycopersicum, designed as MOMT3 was located on chromosome 6 and had a sequence identity with MOMT1 from Solanum habrochaites of 87%. The cDNA encoding the methyltransferase MOMT3 was expressed in Escherichia coli and shown to methylate myricetin and derivatives thereof with high position-specificity at position 3. Consequently, the first committed step in the polymethylated myricetin biosynthesis (tomato), i.e. the formation of 3-O-methylmyricetin was carried out by MOMT3. With comparable high efficiency 3,3'-dimethylmyricetin and 3,3',5'-trimethylmyricetin was catalyzed from their immediate precursors laricitrin and syringetin, respectively. The formation of 3,3',4',5'-tetramethylmyricetin from 3',4',5'-trimethylmyricetin was also catalyzed though with lower turnover efficiency. Quercetin and derivatives could also be used and methylated in the 3-position of the A-ring. MOMT3 methylated quercetin yielding 3-O-methylquercetin and used the substrates isorhamnetin and rhamnetin with comparable high efficiency to form 3,3'-dimethylquercetin and 3,7-dimethylquercetin. Kaempferol was utilized to form 3-O-methylkaempferol with the same catalyztic efficiency as the other non-methylated flavonols myricetin and quercetin. In addition, MOMT3 methylated the 3-position of kaempferide yielding 3,4'-dimethylkaempferol.

Genes (11): MOMT3, OMT1, LOC_Os08g06100, MOMT2, MOMT1, G-27147, ROMT-9, ROMT-15, OMT2, AT4G26220, SOMT-9

The pathway described above is: polymethylated quercetin biosynthesis (part 2 of 2)
